LPS lipid A biosynthesis in Clostridium kluyveri (strain ATCC 8527 / DSM 555 / NBRC 12016 / NCIMB 10680 / K1)

Class: Bacterial outer membrane biogenesis

Member: Bifunctional protein GlmU, gene glmU (CKL_0146), UniProt A5N4I5, EC 2.7.7.23, 2.3.1.157
  alpha-D-glucosamine 1-phosphate + acetyl-CoA = N-acetyl-alpha-D-glucosamine 1-phosphate + CoA + H(+) [RHEA:13725]
  N-acetyl-alpha-D-glucosamine 1-phosphate + UTP + H(+) = UDP-N-acetyl-alpha-D-glucosamine + diphosphate [RHEA:13509]
  Cofactors: Mg(2+)
  Location: Cytoplasm
  Function: Catalyzes the last two sequential reactions in the de novo biosynthetic pathway for UDP-N-acetylglucosamine (UDP-GlcNAc). The C-terminal domain catalyzes the transfer of acetyl group from acetyl coenzyme A to glucosamine-1-phosphate (GlcN-1-P) to produce N-acetylglucosamine-1-phosphate (GlcNAc-1-P), which is converted into UDP-GlcNAc by the transfer of uridine 5-monophosphate (from uridine 5-triphosphate), a reaction catalyzed by the N-terminal domain.
  Evidence for the pathway: by sequence model
